Reaction: L-leucine (MNXM1106761) + L-valine (MNXM199) = Leucyl-Valine (MNXM744773) + H2O (WATER)
Mass and charge balanced.
Compounds:
- L-leucine (MNXM1106761; chebi:57427), C6H13NO2, charge 0, SMILES CC(C)C[C@H]([NH3+])C(=O)[O-]
- L-valine (MNXM199; chebi:57762), C5H11NO2, charge 0, SMILES CC(C)[C@H]([NH3+])C(=O)[O-]
- Leucyl-Valine (MNXM744773; biggM:leuval), C11H22N2O3, charge 0, SMILES CC(C)C[C@@H](N)C(=O)N[C@H](C(=O)O)C(C)C
- H2O (WATER; mnx:WATER), H2O, charge 0, SMILES [H]O[H]

The same reaction in each source database:
- BiGG: L-Leucine + L-Valine = H2O H2O + Leucyl-Valine
- VMH: Water + Leucyl-Valine => L-leucine + L-valine

Names: Metabolism (Formation/Degradation) of LeuVal

Source identifiers: BiGG LEUVALr, VMH LEUVALr
MetaNetX MNXR159182
